A compound

## Reactions
- this compound + H2O <=> 2-Butyloctan-1-ol + Sulfate (R12798, EC 3.1.6.22)

Name of this compound: 2-Butyloctyl sulfate
KEGG compound C22403
